N-Methylethanolamine phosphate (cpd00888) in ModelSEED biochemistry

formula C3H9NO4P, charge -1, mass 155.0; SMILES C[NH2+]CCOP(=O)([O-])[O-]; InChIKey HZDCAHRLLXEQFY-UHFFFAOYSA-M

Synonyms: 2-(methylammonio)ethyl phosphate; 2-(methylazaniumyl)ethyl phosphate; N-methylethanolaminium phosphate anion; P-MME; [2-(methylazaniumyl)ethyl] phosphate

KEGG C01210; MetaCyc CPD-406; ChEBI 57781

Formed in:
- S-Adenosyl-L-methionine + Phosphoethanolamine <=> S-Adenosyl-homocysteine + H+ + N-Methylethanolamine phosphate (rxn01478, EC 2.1.1.103)
Consumed in:
- CTP + H+ + N-Methylethanolamine phosphate <=> PPi + CDP-N-methylethanolamine (rxn02421, EC 2.7.7.57)
- S-Adenosyl-L-methionine + N-Methylethanolamine phosphate <=> S-Adenosyl-homocysteine + H+ + Phosphodimethylethanolamine (rxn04681, EC 2.1.1.103)